4-O-[(2R)-glycerylphospho]-N-acetyl-beta-D-mannosaminyl-(1->4)-N-acetyl-alpha-D-glucosaminyl di-trans,octa-cis-undecaprenyl diphosphate (cpd37389) in ModelSEED biochemistry

formula C74H122N2O22P3, charge -3; SMILES CC(=O)N[C@H]1[C@@H](OP(=O)([O-])OP(=O)([O-])OC/C=C(/C)CC/C=C(/C)CC/C=C(/C)CC/C=C(/C)CC/C=C(/C)CC/C=C(/C)CC/C=C(/C)CC/C=C(/C)CC/C=C(\C)CC/C=C(\C)CCC=C(C)C)O[C@H](CO)[C@@H](O[C@@H]2O[C@H](CO)[C@@H](OP(=O)([O-])OC[C@H](O)CO)[C@H](O)[C@H]2NC(C)=O)[C@@H]1O; InChIKey VALAJJHDWQFMQN-YLMGTMOPSA-K

Synonyms: 2-acetamido-4-O-(2-acetamido-2-deoxy-4-O-{[(2R)-2,3-dihydroxypropoxy]phosphinato}-beta-D-glucopyranosyl)-2-deoxy-1-O-{[({[(2Z,6Z,10Z,14Z,18Z,22Z,26Z,30Z,34E,38E)-3,7,11,15,19,23,27,31,35,39,43-undecamethyltetratetraconta-2,6,10,14,18,22,26,30,34,38,42-undecaen-1-yl]oxy}phosphinato)oxy]phosphinato}-alpha-D-glucopyranose; 4-O-[(2R)-1-glycerylphosphonato]-N-acetyl-beta-D-mannosaminyl-(1->4)-N-acetyl-alpha-D-glucosaminyl di-trans,octa-cis-undecaprenyl diphosphate(3-)

ChEBI 132211

Formed in:
- CDPglycerol + N-Acetyl-beta-D-mannosaminyl-1,4-N-acetyl-D- glucosaminyldiphosphoundecaprenol <=> CMP + H+ + 4-O-[(2R)-glycerylphospho]-N-acetyl-beta-D-mannosaminyl-(1->4)-N-acetyl-alpha-D-glucosaminyl di-trans,octa-cis-undecaprenyl diphosphate (rxn50241)
Consumed in:
- CDPglycerol + 4-O-[(2R)-glycerylphospho]-N-acetyl-beta-D-mannosaminyl-(1->4)-N-acetyl-alpha-D-glucosaminyl di-trans,octa-cis-undecaprenyl diphosphate <=> CMP + H+ + 4-O-{[(2R)-1-glycerylphospho](n)-(2R)-1-glycerylphospho}-N-acetyl-beta-D-mannosaminyl-(1->4)-N-acetyl-alpha-D-glucosaminyl undecaprenyl diphosphate (rxn48842)
- CDPglycerol + 4-O-[(2R)-glycerylphospho]-N-acetyl-beta-D-mannosaminyl-(1->4)-N-acetyl-alpha-D-glucosaminyl di-trans,octa-cis-undecaprenyl diphosphate <=> CMP + H+ + 4-O-[di(2R)-glycerylphospho]-N-acetyl-beta-D-mannosaminyl-(1->4)-N-acetyl-alpha-D-glucosaminyl di-trans,octa-cis-undecaprenyl diphosphate (rxn53034)
- CDP-ribitol + 4-O-[(2R)-glycerylphospho]-N-acetyl-beta-D-mannosaminyl-(1->4)-N-acetyl-alpha-D-glucosaminyl di-trans,octa-cis-undecaprenyl diphosphate <=> CMP + H+ + 4-O-[1-D-ribitylphospho-(2R)-1-glycerylphospho]-N-acetyl-beta-D-mannosaminyl-(1->4)-N-acetyl-alpha-D-glucosaminyl di-trans,octa-cis-undecaprenyl diphosphate (rxn53041)